Menthol
Drosophila melanogaster, Comparative Toxicogenomics Database, MeSH D008610

Menthol results in decreased activity of protein:
- trpl (PMID 19135721)
